Variant: NPHS2 mutation
KEGG variant 7827v1, Homo sapiens
Type: Loss of function
Gene: NPHS2  podocin isoform 1

[Variations]
- mutations; OmimVar: 604766

[Networks]
- IgSF CAM signaling (nt06546)

[Diseases]
- Nephrotic syndrome (H01657)

[References]
- Boute N et al. NPHS2, encoding the glomerular protein podocin, is mutated in autosomal recessive steroid-resistant nephrotic syndrome. Nat Genet 24:349-54 (2000) doi:10.1038/74166
- Tsukaguchi H et al. NPHS2 mutations in late-onset focal segmental glomerulosclerosis: R229Q is a common disease-associated allele. J Clin Invest 110:1659-66 (2002) doi:10.1172/JCI16242
